Caption: Eco peptides are environmentally triggered inhibitors of Wnt signaling. Microbial colonization and low temperature are independent inputs for Eco peptides and are able to induce its transcription. Eco peptides are synthesized as small peptides, packed into vesicles and secreted into the extracellular matrix of the ectoderm. By an unknown mechanism, Eco peptides are recognized, and the Wnt signaling is inhibited. The inhibition takes place downstream of the β-catenin (β-cat) stabilization, presumably at the expression of Wnt target genes as Eco expression was able to inhibit activation of the pathway at the GSK-3β level after ALP treatment (see text).
Paper: Bacteria- and temperature-regulated peptides modulate β-catenin signaling in Hydra. Jan Taubenheim, et al. Proc Natl Acad Sci U S A. 2020 Sep 1;117(35):21459-21468. PMC7474684, F6
Pathway figure: Eco peptides are environmentally triggered inhibitors of Wnt signaling
